Organism: Homo sapiens
General function: Involved in Rho guanyl-nucleotide exchange factor activity
Specific function: Acts as a RAC1 guanine nucleotide exchange factor (GEF) and can induce membrane ruffling. May function as a positive regulator of apoptosis. May function in cell migration
Domains: PH (PF00169), SH3_2 (PF07653), RhoGEF (PF00621), CH (PF00307)

Pathways:
Intracellular Signalling Through Adenosine Receptor A2a and Adenosine (SMP00320); Intracellular Signalling Through Adenosine Receptor A2b and Adenosine (SMP00321)

Associated metabolites:
Guanosine triphosphate; Guanosine diphosphate; Guanosine monophosphate

Gene Ontology:
Component: cell part; intracellular
Function: enzyme regulator activity; nucleoside-triphosphatase regulator activity; gtpase regulator activity; guanyl-nucleotide exchange factor activity; small gtpase regulator activity; ras guanyl-nucleotide exchange factor activity; rho guanyl-nucleotide exchange factor activity
Process: regulation of small gtpase mediated signal transduction; regulation of signal transduction; regulation of cell communication; regulation of ras protein signal transduction; regulation of rho protein signal transduction; signaling pathway; signaling; intracellular signaling pathway; regulation of cellular process; regulation of biological process; biological regulation

References:
PMID 15489334, PMID 18669648, PMID 19690332, PMID 17081983, PMID 17974005, PMID 15057823, PMID 8590280, PMID 12880961, PMID 18716323, PMID 19118189, PMID 16101281, PMID 15491607, PMID 9726964, PMID 15182672, PMID 19041750, PMID 9846881

Protein: Rho guanine nucleotide exchange factor 7 (gene ARHGEF7, UniProt Q14155, HMDBP11481, locus 13q34); also called Beta-Pix, COOL-1, PAK-interacting exchange factor beta, p85